Riboflavin Metabolism in Homo sapiens
Subsystem of iAB_RBC_283, a genome-scale metabolic model of Homo sapiens. It holds 4 reactions and 4 genes.

1. FAD diphosphatase (FADDP), EC 3.6.1.18, 3.6.1.9
   FAD + H2O => AMP + FMN + 2 H+  (cytosol)
   Genes: ENPP1 [EnpP1_AT1]
   Rhea 13890, 13889; KEGG R00160; MetaNetX MNXR99209

2. Acid phosphatase (FMN) (ACP1_FMN), EC 3.1.3.102, 3.1.3.2
   FMN + H2O => Phosphate + Riboflavin  (cytosol)
   Genes: ACP1 [Acp1_AT3] or ACP1 [Acp1_AT1] or ACP1 [Acp1_AT2]
   Rhea 35590, 35589; KEGG R00548; MetaNetX MNXR95393

3. Riboflavin kinase (RBFK), EC 2.7.1.26
   ATP + Riboflavin => ADP + FMN + H+  (cytosol)
   Genes: RFK [Rfk_AT1]
   Rhea 14360, 14359; KEGG R00549; MetaNetX MNXR103429

4. FMN adenylyltransferase (FMNAT), EC 2.7.7.2
   ATP + FMN + H+ => FAD + Diphosphate  (cytosol)
   Genes: FLAD1 [FadS_AT1] or FLAD1 [FadS_AT2]
   Rhea 17239, 17240; KEGG R00161; MetaNetX MNXR95501